cyclin K
KEGG ortholog K23326
Symbol: CCNK

## Diseases
  Syndromic intellectual developmental disorder (H02463)

## Functional classification
  KEGG Orthology (KO) > Brite Hierarchies > Protein families: genetic information processing > Transcription machinery
  Transcription machinery > Eukaryotic type > RNA polymerase II system > Other transcription-related factors > Others

## Genes in model organisms
  Homo sapiens (human): CCNK
  Mus musculus (house mouse): Ccnk
  Drosophila melanogaster (fruit fly): CycK
  Caenorhabditis elegans (nematode): ccnk-1
  Rattus norvegicus (rat): Ccnk
  Danio rerio (zebrafish): ccnk

## Cross-references
  GO: 0061575

## References
  Edwards MC et al. Human cyclin K, a novel RNA polymerase II-associated cyclin possessing both carboxy-terminal domain kinase and Cdk-activating kinase activity. Mol Cell Biol 18:4291-300 (1998) PMID:9632813
